Polysorbates
Rattus norvegicus, Comparative Toxicogenomics Database, MeSH D011136

Polysorbates affects the expression of mRNA:
- Hmox1 (PMID 22954530)

Effects on cell and tissue processes:
- Diphenhydramine inhibits the reaction [[Sodium Citrate co-treated with Edetic Acid co-treated with Polysorbates co-treated with Sodium Chloride] results in increased leukocyte degranulation], in Skin, Mast Cells (PMID 7706905)
- IL1RN protein promotes the reaction [[Sodium Citrate co-treated with Edetic Acid co-treated with Polysorbates co-treated with Sodium Chloride] results in increased leukocyte degranulation], in Skin, Mast Cells (PMID 7706905)
- Polysorbates results in increased leukocyte degranulation, in Skin, Mast Cells (PMID 7706905)
- [Sodium Citrate co-treated with Edetic Acid co-treated with Polysorbates co-treated with Sodium Chloride] results in increased leukocyte degranulation, in Skin, Mast Cells (PMID 7706905)
